reticulon 4
Class: protein
Family: Reticulons and associated proteins
Genes: human RTN4; mouse Rtn4; rat Rtn4

Ligands:
1. ozanezumab (antibody, binding; pKd 9.2; human)